3-hydroxyisobutyrate (Homo sapiens): relations recorded in Recon X
These relations were computed from reaction records, so a cited paper may support only one of the underlying steps.

3-hydroxyisobutyrate is produced from (S)-3-hydroxyisobutyryl-CoA [PMID 8824301]; 2-methyl-3-oxopropanoate [PMID 7527207, 13416257]; 3-hydroxy-2-methylpropanoyl-CoA(4-) [PMID 8188708, 11580916].
3-hydroxyisobutyrate is used to produce 2-methyl-3-oxopropanoate [PMID 7527207, 13416257].